KLHL24
Organism: Homo sapiens
Identifier: Q6TFL4
Protein name: Kelch-like protein 24

Regulation collected from pathway and interaction resources:
- AR (Androgen receptor) regulates transcription of KLHL24 [HTRIdb; PMID 20610535]
- FOXO3 (Forkhead box protein O3) induces transcription of KLHL24 [ARACNe-GTEx, HTRI, HTRIdb, DoRothEA confidence D; PMID 18226221]
- Binding partners, no direction known: CUL3 [HINT, InnateDB; PMID 30190310, 33961781, 34591642, 21145461]; KLHL12 [HINT, HuRI, IntAct; PMID 30190310, 32296183]

Intercellular roles and location: intracellular